sterol 24-C-methyltransferase
EC 2.1.1.41
Class: Transferases > Transferring one-carbon groups > Methyltransferases
Systematic name: S-adenosyl-L-methionine:zymosterol 24-C-methyltransferase
Also called: Delta24-methyltransferase; Delta24-sterol methyltransferase; zymosterol-24-methyltransferase; S-adenosyl-4-methionine:sterol Delta24-methyltransferase; SMT1; 24-sterol C-methyltransferase; S-adenosyl-L-methionine:Delta24(23)-sterol methyltransferase; phytosterol methyltransferase

Reaction
  S-adenosyl-L-methionine + 5alpha-cholesta-8,24-dien-3beta-ol = S-adenosyl-L-homocysteine + 24-methylene-5alpha-cholest-8-en-3beta-ol

Reactions in KEGG
  Cycloartenol + S-Adenosyl-L-methionine <=> 24-Methylidenecycloartanol + S-Adenosyl-L-homocysteine (R07481)
  S-Adenosyl-L-methionine + Zymosterol <=> S-Adenosyl-L-homocysteine + Fecosterol (R04427)

Substrates
  S-adenosyl-L-methionine; 5alpha-cholesta-8,24-dien-3beta-ol

Products
  S-adenosyl-L-homocysteine; 24-methylene-5alpha-cholest-8-en-3beta-ol

Pathways
  Steroid biosynthesis (map00100)
  Metabolic pathways (map01100)
  Biosynthesis of secondary metabolites (map01110)

Comment
  Requires glutathione. Acts on a range of sterols with a 24(25)-double bond in the sidechain. While zymosterol is the preferred substrate it also acts on desmosterol, 5alpha-cholesta-7,24-dien-3beta-ol, 5alpha-cholesta-5,7,24-trien-3beta-ol, 4alpha-methylzymosterol and others. S-Adenosyl-L-methionine attacks the Si-face of the 24(25) double bond and the C-24 hydrogen is transferred to C-25 on the Re face of the double bond.

Orthologs
  sterol 24-C-methyltransferase (SMT1, ERG6, K00559): budding yeast ERG6; Arabidopsis SMT1

History
  EC 2.1.1.41 created 1972, modified 2001

References
  Moore JT and Gaylor JL. Isolation and purification of an S-adenosylmethionine: delta 24-sterol methyltransferase from yeast. J Biol Chem 244:6334-40 (1969) PMID:5354959
  Venkatramesh M et al. Mechanism and structural requirements for transformation of substrates by the (S)-adenosyl-L-methionine:delta 24(25)-sterol methyl transferase from Saccharomyces cerevisiae. Biochim Biophys Acta 1299:313-24 (1996) PMID:8597586
  Tong Y et al. , Stereochemical features of C-methylation on the path to Delta24(28)-methylene and Delta24(28)-ethylidene sterols: studies on the recombinant phytosterol methyl transferase from Arabidopsis thaliana. Tetrahedron Lett 38:6115-6118 (1997)
  Bouvier-Nave P et al. Two families of sterol methyltransferases are involved in the first and the second methylation steps of plant sterol biosynthesis. Eur J Biochem 256:88-96 (1998) PMID:9746350
  Nes WD et al. Overexpression, purification, and stereochemical studies of the recombinant (S)-adenosyl-L-methionine: delta 24(25)- to delta 24(28)-sterol methyl transferase enzyme from Saccharomyces cerevisiae. Arch Biochem Biophys 353:297-311 (1998) PMID:9606964
